# Oral mucosa
Organism: Homo sapiens
Source: UniProt tissue, tissue

Members (7):
1. COL17A1, DSP, KRT6B, KRT6C, KRTDAP, OFD1, SPINK5